Nitrobenzene
KEGG compound C06813
Also called: Nitrobenzol

Properties:
* Formula: C6H5NO2
* Exact mass: 123.0320
* Mol weight: 123.11

Reactions:
* Nitrobenzene + NADPH + H+ <=> Nitrosobenzene + NADP+ + H2O (R05401, EC 1.7.1.16)
* Nitrobenzene + Oxygen + NADH + H+ <=> Catechol + Nitrite + NAD+ (R07706, EC 1.14.12.23)
* Hydroxylaminobenzene + 2 NADP+ + H2O <=> Nitrobenzene + 2 NADPH + 2 H+ (R11744, EC 1.7.1.16)

Pathways:
* Aminobenzoate degradation (map00627)
* Microbial metabolism in diverse environments (map01120)
* Degradation of aromatic compounds (map01220)

Cross-references:
* CAS: 98-95-3
* PubChem: 9032
* PDB-CCD: NBZ[PDBj]
* NIKKAJI: J3.989F
